Pyridoxine 5'-phosphate biosynthesis in Bradyrhizobium sp. (strain ORS 278)

Class: Cofactor biosynthesis

Sub-pathway: pyridoxine 5'-phosphate from D-erythrose 4-phosphate
Step 5 of 5: Pyridoxine 5'-phosphate synthase, gene pdxJ (BRADO4467), UniProt A4YWD1, EC 2.6.99.2
  3-amino-2-oxopropyl phosphate + 1-deoxy-D-xylulose 5-phosphate = pyridoxine 5'-phosphate + phosphate + 2 H2O + H(+) [RHEA:15265]
  Location: Cytoplasm
  Function: Catalyzes the complicated ring closure reaction between the two acyclic compounds 1-deoxy-D-xylulose-5-phosphate (DXP) and 3-amino-2-oxopropyl phosphate (1-amino-acetone-3-phosphate or AAP) to form pyridoxine 5'-phosphate (PNP) and inorganic phosphate.
  Evidence for the pathway: by sequence model
